Caption: Schematic model of the function of key candidate isoforms in phthalide accumulation and transformation and heatmap of the differential expression of genes involved in phthalide accumulation in ZT and ZC samples. ZC, root samples from normal flowering plant; ZT, root samples from early flowering plant.
Paper: Investigation of Enzymes in the Phthalide Biosynthetic Pathway in Angelica sinensis Using Integrative Metabolite Profiles and Transcriptome Analysis. Wei-Meng Feng, et al. Front Plant Sci. 2022;13:928760. PMC9286521, F5
Pathway figure: Investigation of Enzymes in the Phthalide Biosynthetic Pathway in Angelica sinensis Using Integrative Metabolite Profiles and Transcriptome Analysis
